# Dihydrokalafungin dihydroquinone form
KEGG compound C18360
Also called: DHKred

Properties:
Formula: C16H16O6
Exact mass: 304.0947
Mol weight: 304.29

Reactions:
Dihydrokalafungin + NADH + H+ <=> Dihydrokalafungin dihydroquinone form + NAD+ (R09312)
Dihydrokalafungin dihydroquinone form + Reduced FMN + Oxygen <=> DHKred-OH + FMN + H2O (R09313, EC 1.14.14.-)

Pathways:
Biosynthesis of type II polyketide products (map01057)
Biosynthesis of secondary metabolites (map01110)

Cross-references:
PubChem: 124489034
ChEBI: 81706
